MNXR120878: reaction in the MetaNetX namespace

Reaction: 2-oxoglutarate + validamine 7-phosphate = L-glutamate + validone 7-phosphate
Mass and charge balanced.
Compounds:
- 2-oxoglutarate (MNXM1368744; chebi:16810), C5H4O5, charge -2, SMILES O=C([O-])CCC(=O)C(=O)[O-]
- validamine 7-phosphate (MNXM162593; chebi:111503), C7H15NO7P, charge -1, SMILES [NH3+][C@H]1C[C@H](COP(=O)([O-])[O-])[C@@H](O)[C@H](O)[C@H]1O
- L-glutamate (MNXM741173; chebi:29985), C5H8NO4, charge -1, SMILES [NH3+][C@@H](CCC(=O)[O-])C(=O)[O-]
- validone 7-phosphate (MNXM9223; chebi:111523), C7H11O8P, charge -2, SMILES O=C1C[C@H](COP(=O)([O-])[O-])[C@@H](O)[C@H](O)[C@H]1O
EC numbers: 2.6.1.M1

The same reaction in each source database:
- MetaCyc RXN-17378: L-glutamate + validone 7-phosphate => 2-oxoglutarate + validamine 7-phosphate
- ModelSEED rxn45255: L-Glutamate + validone-7-phosphate = 2-Oxoglutarate + validamine 7-phosphate
